Caption: This figure illustrates the complex molecular mechanisms contributing to tamoxifen resistance in breast cancer. The key pathways and alterations include: Drug Efflux: Increased expression of efflux transporters leads to reduced intracellular concentrations of tamoxifen (A). Angiogenesis: Enhanced blood vessel formation supports tumor growth and survival, contributing to resistance (B). Epithelial-Mesenchymal Transition (EMT): Transition of epithelial cells to a mesenchymal phenotype promotes invasiveness and resistance to therapy (C). Autophagy: Dysregulated autophagy processes may allow cancer cells to survive under therapeutic stress (D). Abnormal Epigenetic Patterns: Changes in DNA methylation and histone modifications can silence tumor suppressor genes and activate oncogenes (E). Estrogen Receptor Defects: Mutations or alterations in estrogen receptor (ER) expression diminish tamoxifen efficacy (F). Overexpression of Oncogenes: Increased levels of oncogenes drive proliferation and survival, undermining the effects of tamoxifen (G). Low Expression of Tumor Suppressor Genes: Reduced expression of tumor suppressors weakens the cellular response to growth signals (H). Defects in Cell Cycle Regulation: Impaired cell cycle checkpoints can lead to uncontrolled cell division despite tamoxifen treatment (I). Defects in P450 Genes: Variations in cytochrome P450 enzymes affect tamoxifen metabolism and efficacy (J). Defects in Apoptosis Pathways: Alterations in apoptotic signaling pathways enable cancer cells to evade programmed cell death (K)
Paper: Genetic and epigenetic contribution to tamoxifen resistance in breast cancer, concepts to drive therapeutic strategies. Rosa Jahangiri, et al. Discov Oncol. 2025 Dec;16(NA). PMC12484491, F1
Pathway figure: This figure illustrates the complex molecular mechanisms contributing to tamoxifen resistance in breast cancer
